Differentially expressed genes associated with the cell cycle were annotated by KEGG
Transcriptome Analysis Reveals Increases in Visceral Lipogenesis and Storage and Activation of the Antigen Processing and Presentation Pathway during the Mouth-Opening Stage in Zebrafish Larvae. Hao Xu, et al. Int J Mol Sci. 2017 Aug;18(8):1634. PMC5578024, F8

The differentially expressed genes associated with the cell cycle were annotated by KEGG. Red indicates up-regulated genes, green indicates down-regulated genes, and blue indicates genes that were both up- and down-regulated. The DEGs included rbx1, skp2, tgfb2, cdkn1ca, ccna2, ccnb3, ccne2, cdk2, e2f2, e2f3, tp53, gadd45ga, cdk7, cdk1, wee1, ccnb1, ccnb2, ttk, mad2l1, bub1, bub3, cdc25b, plk1, smc1a, rad21a, espl1, cdc20, cdc23, anapc10, anapc13, cdc14aa, cdc14b. “+p” indicates phosphorylation, “−p” indicates dephosphorylation, “+u” indicates ubiquitination, and “T-bar” indicates inhibition.

Candidate Homo sapiens genes, from OCR of the figure and alias matching: SMC3, SMAD4, MDM2, SKP2, BUB1, PCNA, CDC25A, CDK2, CDK7, CDH1, MYT1, E2F4, E2F1, DBF4, ORC2
